SynGO synapse annotation of Rpl5
GO-CAM causal activity model. Organism: Rattus norvegicus.
Rationale: identification of 374 proteins in purified PSD fractions from rat forebrain. In addition to uncovering many previously unknown putative components of the PSD, the LC-MS/MS analysis was also exploited to provide relative abundancy information, and to identify 13 specific phosphorylation sites in eight PSD proteins.. Experimental description: Adult rat brain

Annotated activities:
1. activity of Rpl5 [PMID 15020595]
   occurs in: postsynaptic density (part of forebrain) [PMID 15020595]

Gene products: Rpl5